# IGSF10
Organism: Homo sapiens
Protein name: Immunoglobulin superfamily member 10

Receptors in cell-cell communication lists:
1. CD200R1L (Cell surface glycoprotein CD200 receptor 2): listed by Cellinker (via LIANA), LIANA consensus, NicheNet v2
2. MAG (Myelin-associated glycoprotein): listed by Cellinker (via LIANA), LIANA consensus, NicheNet v2
3. MILR1 (Allergin-1): listed by Cellinker (via LIANA), LIANA consensus, NicheNet v2
4. SLAMF9 (SLAM family member 9): listed by Cellinker (via LIANA), LIANA consensus, NicheNet v2
5. IGSF11 (Immunoglobulin superfamily member 11): listed by Cellinker (via LIANA), NicheNet v2